# ERAP1
Organism: Homo sapiens

Complexes listed under this subunit:
- ERAP1 x3 [PDB; PDB:9gjn, PDB:6mgq, PDB:7mwc, PDB:7mwb, PDB:3mdj, PDB:3qnf, PDB:6m8p]
- ERAP1-ERAP2 complex: ERAP2, ERAP1 [CORUM, Compleat, ComplexPortal; PMID 14755292, 15908954, 35514997]